Metabolic pathways in Acinetobacter baumannii ATCC 17978 (part 1 of 4)
Subsystem of iACB23LX: Novel high-quality model of A. baumannii ATCC 17978 (BioModels MODEL2309120001), a genome-scale metabolic model of Acinetobacter baumannii ATCC 17978. It holds 689 reactions and 635 genes.

reaction | equation | compartment | EC | gene rule | PMID
2DGLCNRy: 2-dehydro-D-gluconate reductase (NADPH) | 2-Dehydro-D-gluconate + H+ + NADPH => D-Gluconate + NADP+ | cytosol | 1.1.1.215 | YP_001085273.1 | -
GNK: Gluconokinase | ATP + D-Gluconate => 6-Phospho-D-gluconate + ADP + H+ | cytosol | 2.7.1.12 | YP_001083543.1 | -
EDD: 6-phosphogluconate dehydratase | 6-Phospho-D-gluconate => 2-Dehydro-3-deoxy-D-gluconate 6-phosphate + H2O | cytosol | 4.2.1.12 | YP_001083540.1 | -
EDA: 2-dehydro-3-deoxy-phosphogluconate aldolase | 2-Dehydro-3-deoxy-D-gluconate 6-phosphate => Glyceraldehyde 3-phosphate + Pyruvate | cytosol | 4.1.2.14, 4.1.2.55 | YP_001083541.1 | -
DDPGALA: 2-dehydro-3-deoxy-6-phosphogalactonate aldolase | 2-Dehydro-3-deoxy-D-galactonate 6-phosphate <=> Glyceraldehyde 3-phosphate + Pyruvate | cytosol | 4.1.2.21, 4.1.2.55 | - | -
DXPS: 1-deoxy-D-xylulose 5-phosphate synthase | Glyceraldehyde 3-phosphate + H+ + Pyruvate => CO2 + 1-deoxy-D-xylulose 5-phosphate | cytosol | 2.2.1.7 | YP_001086105.1 | -
DXPRIi: 1-deoxy-D-xylulose reductoisomerase | 1-deoxy-D-xylulose 5-phosphate + H+ + NADPH => 2-C-methyl-D-erythritol 4-phosphate + NADP+ | cytosol | 1.1.1.267 | YP_001085000.2 | -
MEPCT: 2-C-methyl-D-erythritol 4-phosphate cytidylyltransferase | 2-C-methyl-D-erythritol 4-phosphate + CTP + H+ => 4-(cytidine 5'-diphospho)-2-C-methyl-D-erythritol + Diphosphate | cytosol | 2.7.7.60 | YP_001084924.1 | -
CDPMEK: 4-(cytidine 5'-diphospho)-2-C-methyl-D-erythritol kinase | 4-(cytidine 5'-diphospho)-2-C-methyl-D-erythritol + ATP => 2-phospho-4-(cytidine 5'-diphospho)-2-C-methyl-D-erythritol + ADP + H+ | cytosol | 2.7.1.148 | YP_001083870.1 | -
MECDPS: 2-C-methyl-D-erythritol 2,4-cyclodiphosphate synthase | 2-phospho-4-(cytidine 5'-diphospho)-2-C-methyl-D-erythritol => 2-C-methyl-D-erythritol 2,4-cyclodiphosphate + CMP | cytosol | 4.6.1.12 | YP_001085011.1 | -
R05838: pyridoxine 5'-phosphate synthase | 3-Amino-2-oxopropyl phosphate; + 1-deoxy-D-xylulose 5-phosphate => Pyridoxine 5'-phosphate + Phosphate + 2 H2O + 2 H+ | cytosol | - | YP_001085535.1 | -
PDX5POi: Pyridoxine 5'-phosphate oxidase | O2 + Pyridoxine 5'-phosphate => Hydrogen peroxide + Pyridoxal 5'-phosphate | cytosol | 1.4.3.5 | YP_001086310.1 | -
FBA: Fructose-bisphosphate aldolase | D-Fructose 1,6-bisphosphate <=> Dihydroxyacetone phosphate + Glyceraldehyde 3-phosphate | cytosol | 4.1.2.13 | YP_001084573.2 | -
FBA2: D Fructose 1 phosphate D glyceraldehyde 3 phosphate lyase | D-Fructose 1-phosphate <=> Dihydroxyacetone phosphate + D-Glyceraldehyde | cytosol | 4.1.2.13 | YP_001084573.2 | -
FCLPA: L-fuculose 1-phosphate aldolase | L-Fuculose 1-phosphate <=> Dihydroxyacetone phosphate + L-Lactaldehyde | cytosol | 4.1.2.17 | YP_001083283.1 | -
MGSA: Methylglyoxal synthase | Dihydroxyacetone phosphate => Methylglyoxal + Phosphate | cytosol | 4.2.3.3 | YP_001085685.1 (can also be spontaneous) | -
ALR2: Aldose reductase (methylglyoxal) | H+ + Methylglyoxal + NADPH => Acetol cytosol + NADP+ | cytosol | 1.1.1.- | YP_001083459.1 or YP_001083627.1 or YP_001083982.1 or YP_001084154.1 or YP_001084159.1 or YP_001084164.1 or YP_001084213.1 or YP_001085229.1 or YP_001086012.1 or YP_001086363.1 or YP_001086427.1 or YP_001086430.1 | -
LGTHL: Lactoylglutathione lyase | Reduced glutathione + Methylglyoxal => (R)-S-Lactoylglutathione | cytosol | 4.4.1.5 | YP_001085446.1 or YP_001085779.1 | -
GLYOX: Hydroxyacylglutathione hydrolase | H2O + (R)-S-Lactoylglutathione => Reduced glutathione + H+ + D-Lactate | cytosol | 3.1.2.6 | YP_001084737.1 or YP_001085223.1 or YP_001085779.1 | -
GSPMDS: Glutathionylspermidine synthetase | ATP + Reduced glutathione + Spermidine => ADP + Glutathionylspermidine + H+ + Phosphate | cytosol | 6.3.1.8, 6.3.1.9 | YP_001085975.1 | -
GSPMDA: Glutathionylspermidine amidase | Glutathionylspermidine + H2O => Reduced glutathione + Spermidine | cytosol | 3.5.1.-, 3.5.1.78 | YP_001085975.1 | -
GTHOr: Glutathione oxidoreductase | Oxidized glutathione + H+ + NADPH <=> 2 Reduced glutathione + NADP+ | cytosol | 1.8.1.7 | YP_001084359.1 | -
GTHPi: Glutathione peridoxase | 2 Reduced glutathione + Hydrogen peroxide => Oxidized glutathione + 2 H2O | cytosol | 1.11.1.9 | YP_001083244.1 or YP_001084500.1 | -
TSULR3e: Thiosulfate Reductase | Oxidized glutathione + Hydrogen sulfide + Sulfite + 2 H+ => 2 Reduced glutathione + Thiosulfate | cytosol | 2.8.1.3 | - | -
GTHRDH_syn: Glutathione hydralase (periplasmic) | Reduced glutathione + H2O => Cys Gly + L-Glutamate | cytosol | 3.4.19.13 | YP_001083944.1 | -
AMPTASECG: Alanyl aminopeptidase (cys-gly) | Cys Gly + H2O => L-Cysteine + Glycine | cytosol | 3.4.11.1, 3.4.11.2, 3.4.11.23, 3.4.13.-, 3.4.13.18 | YP_001083304.1 or YP_001084073.1 or YP_001084662.1 or YP_001085121.2 or YP_001085299.1 or YP_001085348.1 or YP_001085377.1 | -
CYSDS: Cysteine Desulfhydrase | L-Cysteine + H2O => Hydrogen sulfide + Ammonium + Pyruvate + H+ | cytosol | 4.4.1.1, 4.4.1.28, 4.4.1.8 | YP_001086082.1 | -
CYSS: Cysteine synthase | O-Acetyl-L-serine + Hydrogen sulfide => Acetate + L-Cysteine | cytosol | 2.5.1.47, 2.5.1.65 | YP_001083260.1 or YP_001083630.1 | -
ACKr: Acetate kinase | Acetate + ATP <=> Acetyl phosphate + ADP | cytosol | 2.7.2.1, 2.7.2.15 | YP_001083539.1 | -
PTAr: Phosphotransacetylase | Acetyl-CoA + Phosphate <=> Acetyl phosphate + CoA | cytosol | 2.3.1.8 | YP_001083538.1 or YP_001085362.2 | -
ACS: Acetyl-CoA synthetase | Acetate + ATP + CoA => Acetyl-CoA + AMP + Diphosphate | cytosol | 6.2.1.1 | YP_001083193.1 or YP_001085177.1 or YP_001086300.1 | -
ACACT1r: Acetyl-CoA C-acetyltransferase | 2 Acetyl-CoA <=> Acetoacetyl-CoA + CoA | cytosol | 2.3.1.9 | YP_001084758.1 or YP_001085850.1 or YP_001085860.1 | -
HACD1: 3-hydroxyacyl-CoA dehydrogenase (acetoacetyl-CoA) | Acetoacetyl-CoA + H+ + NADH <=> (S)-3-Hydroxybutanoyl-CoA + NAD+ | cytosol | 1.1.1.35 | YP_001084291.1 or YP_001085179.1 | -
HBCO_nadp: 3-Hydroxybutanoyl-CoA:NADP+ oxidoreductase | Acetoacetyl-CoA + H+ + NADPH <=> (S)-3-Hydroxybutanoyl-CoA + NADP+ | cytosol | 1.1.1.157, 1.1.1.35 | YP_001084373.1 | -
OCOAT1: 3-oxoacid CoA-transferase (Succinyl-CoA: acetoacetate) | Acetoacetate + Succinyl-CoA <=> Acetoacetyl-CoA + Succinate | cytosol | 2.8.3.5 | YP_001084760.1 and YP_001084761.1 | -
SHSL2: O succinylhomoserine lyase  H2S | Hydrogen sulfide + O-Succinyl-L-homoserine <=> L-Homocysteine + Succinate | cytosol | 2.5.1.-, 2.5.1.48 | YP_001084712.1 | -
HCYSMT: Homocysteine S-methyltransferase | S-Adenosyl-L-methionine + L-Homocysteine => S-Adenosyl-L-homocysteine + H+ + L-Methionine | cytosol | 2.1.1.10 | YP_001083956.1 or YP_001086201.1 | -
AHCYSNS: S-adenosylhomocysteine nucleosidase | S-Adenosyl-L-homocysteine + H2O => Adenine + S-Ribosyl-L-homocysteine | cytosol | 3.2.2.9 | YP_001083121.1 or YP_001083823.1 | -
ADPT: Adenine phosphoribosyltransferase | Adenine + 5-Phospho-alpha-D-ribose 1-diphosphate => AMP + Diphosphate | cytosol | 2.4.2.7, 2.4.2.8 | YP_001085979.1 | -
PUNP1: Purine-nucleoside phosphorylase (Adenosine) | Adenosine + Phosphate <=> Adenine + Alpha-D-Ribose 1-phosphate | cytosol | 2.4.2.1 | YP_001086410.1 | -
PPM: Phosphopentomutase | Alpha-D-Ribose 1-phosphate <=> Alpha-D-Ribose 5-phosphate | cytosol | 5.4.2.2, 5.4.2.7 | YP_001083163.1 or YP_001083921.1 | -
PRPPS: Phosphoribosylpyrophosphate synthetase | ATP + Alpha-D-Ribose 5-phosphate <=> AMP + H+ + 5-Phospho-alpha-D-ribose 1-diphosphate | cytosol | 2.7.6.1 | YP_001083869.1 or YP_001084810.1 | -
ANPRT: Anthranilate phosphoribosyltransferase | Anthranilate + 5-Phospho-alpha-D-ribose 1-diphosphate => Diphosphate + N-(5-Phospho-D-ribosyl)anthranilate | cytosol | 2.4.2.18 | YP_001085306.1 or YP_001085380.1 | -
PRAIi: Phosphoribosylanthranilate isomerase (irreversible) | N-(5-Phospho-D-ribosyl)anthranilate => 1-(2-Carboxyphenylamino)-1-deoxy-D-ribulose 5-phosphate | cytosol | 5.3.1.24 | YP_001085884.1 | -
IGPS: Indole-3-glycerol-phosphate synthase | 1-(2-Carboxyphenylamino)-1-deoxy-D-ribulose 5-phosphate + H+ => C'-(3-Indolyl)-glycerol 3-phosphate + CO2 + H2O | cytosol | 4.1.1.48 | YP_001085381.1 | -
TRPS1: Tryptophan synthase (indoleglycerol phosphate) | C'-(3-Indolyl)-glycerol 3-phosphate + L-Serine => Glyceraldehyde 3-phosphate + H2O + L-Tryptophan | cytosol | 4.2.1.20 | YP_001084721.2 or YP_001085878.2 or YP_001085883.1 | -
GAPD: Glyceraldehyde-3-phosphate dehydrogenase | Glyceraldehyde 3-phosphate + NAD+ + Phosphate <=> 3-Phospho-D-glyceroyl phosphate + H+ + NADH | cytosol | 1.2.1.12, 1.2.1.59 | YP_001085521.1 | -
PGK: Phosphoglycerate kinase | 3-Phospho-D-glycerate + ATP <=> 3-Phospho-D-glyceroyl phosphate + ADP | cytosol | 2.7.2.3 | YP_001084572.1 | -
TALA: Transaldolase | Glyceraldehyde 3-phosphate + Sedoheptulose 7-phosphate <=> D-Erythrose 4-phosphate + D-Fructose 6-phosphate | cytosol | 2.2.1.2 | YP_001085094.1 | -
DDPA: 3-deoxy-D-arabino-heptulosonate 7-phosphate synthetase | D-Erythrose 4-phosphate + H2O + Phosphoenolpyruvate => 2-Dehydro-3-deoxy-D-arabino-heptonate 7-phosphate + Phosphate | cytosol | 2.5.1.54 | YP_001084693.1 or YP_001084937.1 | -
DHQS: 3-dehydroquinate synthase | 2-Dehydro-3-deoxy-D-arabino-heptonate 7-phosphate => 3-Dehydroquinate + Phosphate | cytosol | 4.2.3.4 | YP_001086184.1 | -
DHQTi: 3-dehydroquinate dehydratase, irreversible | 3-Dehydroquinate => 3-Dehydroshikimate + H2O | cytosol | 4.2.1.10 | YP_001084218.1 or YP_001084912.1 or YP_001085038.1 | -
SHK3Dr: Shikimate dehydrogenase | 3-Dehydroshikimate + H+ + NADPH <=> NADP+ + Shikimate | cytosol | 1.1.1.25, 1.1.1.282 | YP_001086108.2 | -
SHKK: Shikimate kinase | ATP + Shikimate => ADP + H+ + Shikimate 5-phosphate | cytosol | 2.7.1.71 | YP_001086185.1 | -
PSCVT: 3-phosphoshikimate 1-carboxyvinyltransferase | Phosphoenolpyruvate + Shikimate 5-phosphate <=> 5-O-(1-Carboxyvinyl)-3-phosphoshikimate + Phosphate | cytosol | 2.5.1.19 | YP_001085301.1 | -
CHORS: Chorismate synthase | 5-O-(1-Carboxyvinyl)-3-phosphoshikimate => Chorismate + Phosphate | cytosol | 4.2.3.5 | YP_001084723.2 | -
ANS: Anthranilate synthase | Chorismate + L-Glutamine => Anthranilate + L-Glutamate + H+ + Pyruvate | cytosol | 4.1.3.27 | YP_001083351.1 or YP_001085306.1 or YP_001085376.1 | -
AATA: 2 aminoadipate transaminase | 2 Oxoadipate + L-Glutamate <=> L 2 Aminoadipate + 2-Oxoglutarate | cytosol | 2.6.1.39 | YP_001086428.1 | -
ABTA: 4-aminobutyrate transaminase | 4-Aminobutanoate + 2-Oxoglutarate => L-Glutamate + Succinic semialdehyde | cytosol | 2.6.1.19 | YP_001086272.1 | -
ACGS: N-acetylglutamate synthase | Acetyl-CoA + L-Glutamate => N-Acetyl-L-glutamate + CoA + H+ | cytosol | 2.3.1.1 | YP_001083128.1 or YP_001083758.1 | -
ACGK: Acetylglutamate kinase | N-Acetyl-L-glutamate + ATP => N-Acetyl-L-glutamyl 5-phosphate + ADP | cytosol | 2.7.2.8 | YP_001083922.2 | -
AGPR: N-acetyl-g-glutamyl-phosphate reductase | N-Acetyl-L-glutamate 5-semialdehyde + NADP+ + Phosphate <=> N-Acetyl-L-glutamyl 5-phosphate + H+ + NADPH | cytosol | 1.2.1.38 | YP_001084942.1 | -
ORNTAC: Ornithine transacetylase | N2-Acetyl-L-ornithine + L-Glutamate <=> N-Acetyl-L-glutamate + Ornithine | cytosol | 2.3.1.35 | YP_001083758.1 | -
OCBT: Ornithine carbamoyltransferase | Carbamoyl phosphate + Ornithine <=> L-Citrulline + H+ + Phosphate | cytosol | 2.1.3.3 | YP_001085009.2 | -
ARGSS: Argininosuccinate synthase | L-Aspartate + ATP + L-Citrulline => AMP + N(omega)-(L-Arginino)succinate + H+ + Diphosphate | cytosol | 6.3.4.5 | YP_001084102.1 | -
ARGSL: Argininosuccinate lyase | N(omega)-(L-Arginino)succinate <=> L-Arginine + Fumarate | cytosol | 4.3.2.1 | YP_001083336.1 | -
ARUH: L Arginine pyruvate transaminase | L-Arginine + Pyruvate <=> 2-Oxoarginine + L-Alanine | cytosol | 2.6.1.84 | - | -
ALAR: Alanine racemase | L-Alanine <=> D-Alanine | cytosol | 5.1.1.1 | YP_001083187.1 or YP_001083932.1 or YP_001084387.1 or YP_001085205.1 | -
ALAALAr: D-alanine-D-alanine ligase (reversible) | 2 D-Alanine + ATP <=> ADP + D-Alanyl-D-alanine + H+ + Phosphate | cytosol | 6.3.2.4 | YP_001086325.1 | -
UGMDDS: UDP-N-acetylmuramoyl-L-alanyl-D-glutamyl-meso-2,6-diaminopimeloyl-D-alanyl-D-alanine synthetase | D-Alanyl-D-alanine + ATP + UDP-N-acetylmuramoyl-L-alanyl-D-gamma-glutamyl-meso-2,6-diaminopimelate => ADP + H+ + Phosphate + UDP-N-acetylmuramoyl-L-alanyl-D-glutamyl-meso-2,6-diaminopimeloyl-D-alanyl-D-alanine | cytosol | 6.3.2.10 | YP_001086197.1 | -
PAPPT3: Phospho-N-acetylmuramoyl-pentapeptide-transferase (meso-2,6-diaminopimelate) | Undecaprenyl phosphate + UDP-N-acetylmuramoyl-L-alanyl-D-glutamyl-meso-2,6-diaminopimeloyl-D-alanyl-D-alanine => Undecaprenyl-diphospho-N-acetylmuramoyl-L-alanyl-D-glutamyl-meso-2,6-diaminopimeloyl-D-alanyl-D-alanine + UMP + H+ | cytosol | 2.7.8.13 | YP_001086196.1 | -
UAGPT3: UDP-N-acetylglucosamine-N-acetylmuramyl-(pentapeptide)pyrophosphoryl-undecaprenol N-acetylglucosamine transferase | UDP-N-acetyl-D-glucosamine + Undecaprenyl-diphospho-N-acetylmuramoyl-L-alanyl-D-glutamyl-meso-2,6-diaminopimeloyl-D-alanyl-D-alanine => H+ + Undecaprenyl-diphospho-N-acetylmuramoyl-(N-acetylglucosamine)-L-ala-D-glu-meso-2,6-diaminopimeloyl-D-ala-D-ala + UDP | cytosol | 2.4.1.227 | YP_001086327.1 | -
NTD2: 5'-nucleotidase (UMP) | H2O + UMP => Phosphate + Uridine | cytosol | 3.1.3.5 | YP_001084796.1 or YP_001085453.1 | -
PYNP2r: Pyrimidine-nucleoside phosphorylase (uracil) | Phosphate + Uridine => Alpha-D-Ribose 1-phosphate + Uracil | cytosol | 2.4.2.2, 2.4.2.3 | YP_001083389.1 | -
PUNP3: Purine-nucleoside phosphorylase (Guanosine) | Guanosine + Phosphate <=> Guanine + Alpha-D-Ribose 1-phosphate | cytosol | 2.4.2.1, 2.4.2.15 | - | -
GUAD: Guanine deaminase | Guanine + H2O + H+ => Ammonium + Xanthine | cytosol | 3.5.4.3 | YP_001084345.1 or YP_001085977.1 | -
PUNP7: Purine-nucleoside phosphorylase (Xanthosine) | Phosphate + Xanthosine <=> Alpha-D-Ribose 1-phosphate + Xanthine | cytosol | 2.4.2.-, 2.4.2.1 | - | -
PUNP5: Purine-nucleoside phosphorylase (Inosine) | Inosine + Phosphate <=> Hypoxanthine + Alpha-D-Ribose 1-phosphate | cytosol | 2.4.2.1, 2.4.2.15 | - | -
HXAND: Hypoxanthine dehydrogenase | H2O + Hypoxanthine + NAD+ => H+ + NADH + Xanthine | cytosol | 1.17.1.4 | YP_001085385.1 and YP_001085386.1 | -
XAND: Xanthine dehydrogenase | H2O + NAD+ + Xanthine => H+ + NADH + Urate | cytosol | 1.17.1.4 | YP_001085385.1 and YP_001085386.1 | -
R09514: urate,NADH:oxygen oxidoreductase (5-hydroxyisourate forming) | Urate + NADH + H+ + O2 => 5-Hydroxyisourate + NAD+ + H2O | cytosol | - | YP_001086347.1 | -
XPPT: Xanthine phosphoribosyltransferase | 5-Phospho-alpha-D-ribose 1-diphosphate + Xanthine => Diphosphate + Xanthosine 5'-phosphate | cytosol | 2.4.2.22, 2.4.2.8 | YP_001085979.1 or YP_001086034.1 | -
GMPS: GMP synthase | ATP + Ammonium + Xanthosine 5'-phosphate => AMP + GMP + 2 H+ + Diphosphate | cytosol | 6.3.5.2 | YP_001086081.1 | -
NTD9: 5'-nucleotidase (GMP) | GMP + H2O => Guanosine + Phosphate | cytosol | 3.1.3.5 | YP_001084796.1 or YP_001085453.1 | -
GMPS2: GMP synthase | ATP + L-Glutamine + H2O + Xanthosine 5'-phosphate => AMP + L-Glutamate + GMP + 2 H+ + Diphosphate | cytosol | 6.3.5.2 | YP_001083217.1 or YP_001085136.1 or YP_001086081.1 | -
ACOTA: Acetylornithine transaminase | N2-Acetyl-L-ornithine + 2-Oxoglutarate <=> N-Acetyl-L-glutamate 5-semialdehyde + L-Glutamate | cytosol | 2.6.1.11 | YP_001084965.1 | -
ALATA_L: L-alanine transaminase | 2-Oxoglutarate + L-Alanine <=> L-Glutamate + Pyruvate | cytosol | 2.6.1.2 | YP_001084498.1 | -
ASPTA: Aspartate transaminase | 2-Oxoglutarate + L-Aspartate <=> L-Glutamate + Oxaloacetate | cytosol | 2.6.1.1 | YP_001084498.1 or YP_001085528.1 or YP_001086361.1 | -
DHFS: Dihydrofolate synthase | ATP + Dihydropteroate + L-Glutamate => ADP + 7,8-Dihydrofolate + H+ + Phosphate | cytosol | 6.3.2.12, 6.3.2.17 | YP_001085876.1 | -
DHFR: Dihydrofolate reductase | 7,8-Dihydrofolate + H+ + NADPH <=> NADP+ + 5,6,7,8-Tetrahydrofolate | cytosol | 1.5.1.3 | YP_001083514.1 | -
AICART: Phosphoribosylaminoimidazolecarboxamide formyltransferase | 10-Formyltetrahydrofolate + 5-Amino-1-(5-Phospho-D-ribosyl)imidazole-4-carboxamide <=> 5-Formamido-1-(5-phospho-D-ribosyl)imidazole-4-carboxamide + 5,6,7,8-Tetrahydrofolate | cytosol | 2.1.2.3 | YP_001085216.1 or YP_001085217.1 | -
IMPC: IMP cyclohydrolase | H2O + IMP <=> 5-Formamido-1-(5-phospho-D-ribosyl)imidazole-4-carboxamide | cytosol | 2.1.2.3, 3.5.4.10 | YP_001085216.1 or YP_001085217.1 | -
GARFT: Phosphoribosylglycinamide formyltransferase | 10-Formyltetrahydrofolate + N1-(5-Phospho-D-ribosyl)glycinamide <=> N2-Formyl-N1-(5-phospho-D-ribosyl)glycinamide + H+ + 5,6,7,8-Tetrahydrofolate | cytosol | 2.1.2.2 | YP_001084505.1 or YP_001085625.1 | -
PRFGS: Phosphoribosylformylglycinamidine synthase | ATP + N2-Formyl-N1-(5-phospho-D-ribosyl)glycinamide + L-Glutamine + H2O => ADP + 2-(Formamido)-N1-(5-phospho-D-ribosyl)acetamidine + L-Glutamate + H+ + Phosphate | cytosol | 6.3.5.3 | YP_001085604.1 | -
GDH1: Glutamate dehydrogenase (NAD) | L-Glutamate + H2O + NAD+ <=> 2-Oxoglutarate + 2 H+ + NADH + Ammonia | cytosol | 1.4.1.2, 1.4.1.3, 1.4.1.4 | YP_001084060.1 or YP_001086133.1 | -
CYSTA: Cysteine transaminase | 2-Oxoglutarate + L-Cysteine => L-Glutamate + Mercaptopyruvate | cytosol | 2.6.1.1, 2.6.1.3 | YP_001085528.1 | -
GLNS: Glutamine synthetase | ATP + L-Glutamate + Ammonium => ADP + L-Glutamine + H+ + Phosphate | cytosol | 6.3.1.2 | YP_001085165.1 or YP_001085373.1 | -
CBPS: Carbamoyl-phosphate synthase (glutamine-hydrolysing) | 2 ATP + L-Glutamine + H2O + Bicarbonate => 2 ADP + Carbamoyl phosphate + L-Glutamate + 2 H+ + Phosphate | cytosol | 6.3.5.5 | YP_001085701.1 and YP_001085702.1 | -
ASPCT: Aspartate carbamoyltransferase | L-Aspartate + Carbamoyl phosphate => N-Carbamoyl-L-aspartate + H+ + Phosphate | cytosol | 2.1.3.2 | YP_001084222.2 | -
GLU5K: Glutamate 5-kinase | ATP + L-Glutamate => ADP + L-Glutamate 5-phosphate | cytosol | 2.7.2.11 | YP_001085517.2 | -
G5SD: Glutamate-5-semialdehyde dehydrogenase | L-Glutamate 5-phosphate + H+ + NADPH => L-Glutamate 5-semialdehyde + NADP+ + Phosphate | cytosol | 1.2.1.41 | YP_001083544.1 | -
G5SADs: L-glutamate 5-semialdehyde dehydratase (spontaneous) | L-Glutamate 5-semialdehyde => 1-Pyrroline-5-carboxylate + H2O + H+ | cytosol | - | none (spontaneous) | -
P5CD: 1-pyrroline-5-carboxylate dehydrogenase | 1-Pyrroline-5-carboxylate + 2 H2O + NAD+ => L-Glutamate + H+ + NADH | cytosol | 1.2.1.88, 1.5.1.12 | YP_001084557.1 | -
GLUCYS: Gamma-glutamylcysteine synthetase | ATP + L-Cysteine + L-Glutamate => ADP + Gamma-L-Glutamyl-L-cysteine + H+ + Phosphate | cytosol | 6.3.2.2 | YP_001086357.1 | -
GTHS: Glutathione synthetase | ATP + Gamma-L-Glutamyl-L-cysteine + Glycine => ADP + Reduced glutathione + H+ + Phosphate | cytosol | 6.3.2.3 | YP_001086328.1 | -
FALGTHLs: Formaldehyde glutathione ligase | Formaldehyde + Reduced glutathione + H+ => Hydroxymethylglutathione | cytosol | 4.4.1.22 | none (spontaneous) | -
FALDH2: Formaldehyde dehydrogenase | Hydroxymethylglutathione + NAD+ => 2 H+ + S-Formylglutathione + NADH | cytosol | 1.1.1.284 | YP_001084304.1 | -
SFGTHi: S-Formylglutathione hydralase | S-Formylglutathione + H2O => Formate + Reduced glutathione + H+ | cytosol | 3.1.2.12 | YP_001083749.1 | -
FDH: Formate dehydrogenase | Formate + NAD+ => CO2 + NADH | cytosol | 1.2.1.2 | YP_001085029.1 or YP_001085658.1 or YP_001085659.1 | -
GART: GAR transformylase-T | ATP + Formate + N1-(5-Phospho-D-ribosyl)glycinamide => ADP + N2-Formyl-N1-(5-phospho-D-ribosyl)glycinamide + H+ + Phosphate | cytosol | 2.1.2.- | YP_001084505.1 | -
OXADC: Oxalate decarboxylase | H+ + Oxalate <=> CO2 + Formate | cytosol | 4.1.1.2 | - | -
GLUDy: Glutamate dehydrogenase (NADP) | L-Glutamate + H2O + NADP+ <=> 2-Oxoglutarate + H+ + NADPH + Ammonium | cytosol | 1.4.1.13, 1.4.1.3, 1.4.1.4 | YP_001084060.1 or YP_001086133.1 | -
DABAAT | L-2,4-Diaminobutanoate + 2-Oxoglutarate => L-Aspartate 4-semialdehyde + L-Glutamate | cytosol | 2.6.1.76 | YP_001085474.1 | -
ASAD: Aspartate-semialdehyde dehydrogenase | L-Aspartate 4-semialdehyde + NADP+ + Phosphate <=> 4-Phospho-L-aspartate + H+ + NADPH | cytosol | 1.2.1.11 | YP_001083484.1 | -
ASPK: Aspartate kinase | L-Aspartate + ATP <=> 4-Phospho-L-aspartate + ADP | cytosol | 2.7.2.4 | YP_001084174.1 | -
HSDxi: Homoserine dehydrogenase  NADH   irreversible | L-Aspartate 4-semialdehyde + H+ + NADH => L-Homoserine + NAD+ | cytosol | 1.1.1.3 | YP_001083316.2 or YP_001084740.1 | -
HSDy: Homoserine dehydrogenase (NADPH) | L-Homoserine + NADP+ <=> L-Aspartate 4-semialdehyde + H+ + NADPH | cytosol | 1.1.1.3 | YP_001083316.2 or YP_001084740.1 | -
HSERTA: Homoserine O trans acetylase | Acetyl-CoA + L-Homoserine => O Acetyl L homoserine + CoA | cytosol | 2.3.1.31 | YP_001083527.1 or YP_001083528.1 | -
METB1: Metb1 (rev) | O Acetyl L homoserine + L-Cysteine <=> Acetate + L-Cystathionine + H+ | cytosol | 2.5.1.48 | - | -
DAPDA: N-acetyl-L,L-diaminopimelate deacetylase | H2O + N6-Acetyl-LL-2,6-diaminoheptanedioate <=> LL-2,6-Diaminoheptanedioate + Acetate | cytosol | 3.5.1.47 | YP_001085608.1 | -
DAPE: Diaminopimelate epimerase | LL-2,6-Diaminoheptanedioate <=> Meso-2,6-Diaminoheptanedioate | cytosol | 5.1.1.7 | YP_001085650.1 | -
DAPDC: Diaminopimelate decarboxylase | Meso-2,6-Diaminoheptanedioate + H+ => CO2 + L-Lysine | cytosol | 4.1.1.20 | YP_001083087.1 or YP_001085651.1 | -
LYSDC: Lysine decarboxylase | H+ + L-Lysine => 1,5-Diaminopentane + CO2 | cytosol | 4.1.1.18 | YP_001083272.1 | -
R06740: diamine oxidase | 1,5-Diaminopentane + H2O + O2 => 5-Aminopentanal + Ammonia + Hydrogen peroxide + 2 H+ | cytosol | - | YP_001084883.1 | -
LYSRC: Lysine racemase | L-Lysine <=> D-Lysine | cytosol | 5.1.1.5, 5.1.1.9 | YP_001084387.1 | -
R00448: L-lysine,NADPH:oxygen oxidoreductase (6-hydroxylating) | L-Lysine + O2 + NADPH => N6-Hydroxy-L-lysine + NADP+ + H2O | cytosol | - | YP_001085405.1 or YP_001085591.1 or YP_001084677.1 | -
UAAGDS: UDP-N-acetylmuramoyl-L-alanyl-D-glutamyl-meso-2,6-diaminopimelate synthetase | Meso-2,6-Diaminoheptanedioate + ATP + UDP-N-acetylmuramoyl-L-alanyl-D-glutamate => ADP + H+ + Phosphate + UDP-N-acetylmuramoyl-L-alanyl-D-gamma-glutamyl-meso-2,6-diaminopimelate | cytosol | 6.3.2.13 | YP_001086198.1 | -
CYSTL: Cystathionine b-lyase | L-Cystathionine + H2O => L-Homocysteine + Ammonium + Pyruvate | cytosol | 4.4.1.8 | YP_001086082.1 | -
METS: Methionine synthase | 5-Methyltetrahydrofolate + L-Homocysteine => L-Methionine + 5,6,7,8-Tetrahydrofolate | cytosol | 2.1.1.13 | YP_001084005.1 | -
METAT: Methionine adenosyltransferase | ATP + H2O + L-Methionine => S-Adenosyl-L-methionine + Phosphate + Diphosphate | cytosol | 2.5.1.6 | YP_001084548.1 | -
ADMDC: Adenosylmethionine decarboxylase | S-Adenosyl-L-methionine + H+ => S-Adenosylmethioninamine + CO2 | cytosol | 4.1.1.50 | - | -
SPMS: Spermidine synthase | S-Adenosylmethioninamine + Putrescine => 5-Methylthioadenosine + H+ + Spermidine | cytosol | 2.5.1.16 | - | -
MTAN: Methylthioadenosine nucleosidase | 5-Methylthioadenosine + H2O => 5-Methylthio-D-ribose + Adenine | cytosol | 3.2.2.16, 3.2.2.9 | YP_001083121.1 or YP_001083823.1 | -
MTRK: 5-methylthioribose kinase | 5-Methylthio-D-ribose + ATP => 5-Methylthio-5-deoxy-D-ribose 1-phosphate + ADP + H+ | cytosol | 2.7.1.100 | - | -
MTRI: 5-methylthioribose-1-phosphate isomerase | 5-Methylthio-5-deoxy-D-ribose 1-phosphate <=> 5-Methylthio-5-deoxy-D-ribulose 1-phosphate | cytosol | 5.3.1.23 | - | -
MTAP: 5  methylthioadenosine phosphorylase | 5-Methylthioadenosine + Phosphate => 5-Methylthio-5-deoxy-D-ribose 1-phosphate + Adenine | cytosol | 2.4.2.28 | YP_001083878.1 | -
AMAOTr: Adenosylmethionine-8-amino-7-oxononanoate transaminase | 8-Amino-7-oxononanoate + S-Adenosyl-L-methionine <=> S-Adenosyl-4-methylthio-2-oxobutanoate + 7,8-Diaminononanoate | cytosol | 2.6.1.62 | YP_001083846.1 | -
DBTS: Dethiobiotin synthase | ATP + CO2 + 7,8-Diaminononanoate => ADP + Dethiobiotin + 3 H+ + Phosphate | cytosol | 6.3.3.3 | YP_001083849.1 | -
CPPPGO2: Oxygen Independent coproporphyrinogen-III oxidase | 2 S-Adenosyl-L-methionine + Coproporphyrinogen III => 2 CO2 + 2 5'-Deoxyadenosine + 2 L-Methionine + Protoporphyrinogen IX | cytosol | 1.3.98.3, 1.3.99.22 | YP_001083458.1 | -
METGL: Methionine g lyase | L-Methionine + H2O => Methanethiol + Ammonium + 2-Oxobutanoate | cytosol | 4.4.1.11 | - | -
ACHBS: 2-aceto-2-hydroxybutanoate synthase | 2-Oxobutanoate + H+ + Pyruvate => (S)-2-Aceto-2-hydroxybutanoate + CO2 | cytosol | 2.2.1.6 | YP_001083992.1 or (YP_001083598.1 and YP_001083599.1) | -
PPPGO: Protoporphyrinogen oxidase (aerobic) | 1.5 O2 + Protoporphyrinogen IX => 3 H2O + Protoporphyrin | cytosol | 1.3.3.4 | YP_001083896.1 or YP_001084722.1 | -
FCLT: Ferrochelatase | Fe2+ + Protoporphyrin => 2 H+ + Protoheme C34H30FeN4O4 | cytosol | 4.99.1.1 | YP_001083226.1 or YP_001083443.1 | -
HEMEOS: Heme O synthase | Farnesyl diphosphate + H2O + Protoheme C34H30FeN4O4 => Heme O C49H56FeN4O5 + Diphosphate | cytosol | 2.5.1.- | YP_001085199.1 | -
R12605 | Protoporphyrinogen IX + 3 Acceptor; => Protoporphyrin + 3 Reduced acceptor; | cytosol | - | - | -
R03599: L-selenocysteine selenide-lyase (L-alanine-forming) | Reduced acceptor; + Selenocysteine => Acceptor; + Selenide + L-Alanine + H+ | cytosol | - | YP_001084433.1 | -
R11428: cis-4-hydroxy-D-proline:acceptor oxidoreductase | Cis 4 Hydroxy D proline + Acceptor; => 1-Pyrroline-4-hydroxy-2-carboxylate + Reduced acceptor; | cytosol | - | YP_001084358.1 or YP_001084357.1 | -
R02280: 1-pyrroline-4-hydroxy-2-carboxylate aminohydrolase decyclizing | 1-Pyrroline-4-hydroxy-2-carboxylate + H2O => Ammonia + 2 5 Dioxopentanoate + H+ | cytosol | - | YP_001084352.1 | -
DOPDH: Ketoglutarate semialdehyde dehydrogenase | 2 5 Dioxopentanoate + H2O + NADP+ <=> 2-Oxoglutarate + 2 H+ + NADPH | cytosol | - | YP_001084134.1 or YP_001084864.1 | -
GLUSx: Glutamate synthase  NADH2 | 2-Oxoglutarate + L-Glutamine + H+ + NADH => 2 L-Glutamate + NAD+ | cytosol | 1.4.1.14 | YP_001085074.1 | -
GLUR: Glutamate racemase | D-Glutamate <=> L-Glutamate | cytosol | 5.1.1.3 | YP_001083441.1 or YP_001086389.1 | -
GLUTRS: Glutamyl-tRNA synthetase | ATP + L-Glutamate + TRNA (Glu) => AMP + L-Glutamyl-tRNA(Glu) + Diphosphate | cytosol | 6.1.1.17, 6.1.1.24 | YP_001083324.1 or YP_001086205.1 | -
GLUTRR: Glutamyl-tRNA reductase | L-Glutamyl-tRNA(Glu) + H+ + NADPH => L-Glutamate 1-semialdehyde + NADP+ + TRNA (Glu) | cytosol | 1.2.1.70 | YP_001083873.2 | -
G1SAT: Glutamate-1-semialdehyde aminotransferase | L-Glutamate 1-semialdehyde <=> 5-Amino-4-oxopentanoate | cytosol | 5.4.3.8 | YP_001085484.1 | -
PPBNGS: Porphobilinogen synthase | 2 5-Amino-4-oxopentanoate => 2 H2O + H+ + Porphobilinogen | cytosol | 4.2.1.24 | YP_001083940.1 | -
HMBS: Hydroxymethylbilane synthase | H2O + 4 Porphobilinogen => Hydroxymethylbilane + 4 Ammonium | cytosol | 2.5.1.61, 4.3.1.8 | YP_001083339.1 | -
UPP3S: Uroporphyrinogen-III synthase | Hydroxymethylbilane => H2O + Uroporphyrinogen III | cytosol | 4.2.1.75 | YP_001083340.1 | -
UPP3MT: Uroporphyrinogen methyltransferase | 2 S-Adenosyl-L-methionine + Uroporphyrinogen III => 2 S-Adenosyl-L-homocysteine + Dihydrosirohydrochlorin + H+ | cytosol | 2.1.1.107 | YP_001085712.1 | -
UPPDC1: Uroporphyrinogen decarboxylase (uroporphyrinogen III) | 4 H+ + Uroporphyrinogen III => 4 CO2 + Coproporphyrinogen III | cytosol | 4.1.1.37 | YP_001085391.1 | -
CPPPGO: Coproporphyrinogen oxidase (O2 required) | Coproporphyrinogen III + 2 H+ + O2 => 2 CO2 + 2 H2O + Protoporphyrinogen IX | cytosol | 1.3.3.3 | YP_001086028.1 or YP_001086107.1 | -
HSTPT: Histidinol-phosphate transaminase | L-Glutamate + 3-(Imidazol-4-yl)-2-oxopropyl phosphate => 2-Oxoglutarate + L-Histidinol phosphate | cytosol | 2.6.1.9 | YP_001083734.1 | -
GLUSy: Glutamate synthase (NADPH) | 2-Oxoglutarate + L-Glutamine + H+ + NADPH => 2 L-Glutamate + NADP+ | cytosol | 1.4.1.13 | YP_001085074.1 or YP_001085930.1 or (YP_001086181.1 and YP_001086182.1) | -
ILETA: Isoleucine transaminase | 2-Oxoglutarate + L-Isoleucine <=> (S)-3-Methyl-2-oxopentanoate + L-Glutamate | cytosol | 2.6.1.42 | YP_001085912.2 | -
LEUTA: Leucine transaminase | 2-Oxoglutarate + L-Leucine <=> 4-Methyl-2-oxopentanoate + L-Glutamate | cytosol | 2.6.1.42, 2.6.1.6, 2.6.1.67 | YP_001085912.2 | -
OHPBAT: O-Phospho-4-hydroxy-L-threonine:2-oxoglutarate aminotransferase | L-Glutamate + 2-Oxo-3-hydroxy-4-phosphobutanoate <=> 2-Oxoglutarate + O-Phospho-4-hydroxy-L-threonine | cytosol | 2.6.1.52 | YP_001085636.2 | -
ICDHyr: Isocitrate dehydrogenase (NADP) | Isocitrate + NADP+ <=> 2-Oxoglutarate + CO2 + NADPH | cytosol | 1.1.1.42 | YP_001085495.1 or YP_001085497.1 | -
PHETA1: Phenylalanine transaminase | 2-Oxoglutarate + L-Phenylalanine <=> L-Glutamate + Phenylpyruvate | cytosol | 2.6.1.1, 2.6.1.5, 2.6.1.57, 2.6.1.9 | YP_001083168.1 or YP_001083734.1 or YP_001084498.1 or YP_001085022.1 or YP_001085528.1 or YP_001086361.1 | -
PSERT: Phosphoserine transaminase | 3-Phosphohydroxypyruvate + L-Glutamate => 2-Oxoglutarate + O-Phospho-L-serine | cytosol | 2.6.1.52 | YP_001085636.2 | -
SDPTA: Succinyldiaminopimelate transaminase | 2-Oxoglutarate + N-Succinyl-LL-2,6-diaminoheptanedioate <=> L-Glutamate + N-Succinyl-2-L-amino-6-oxoheptanedioate | cytosol | 2.6.1.17 | YP_001084503.1 | -
TRPTA: Tryptophan transaminase | 2-Oxoglutarate + L-Tryptophan <=> L-Glutamate + Indolepyruvate | cytosol | 2.6.1.27 | YP_001085022.1 | -
TYRTA: Tyrosine transaminase | 2-Oxoglutarate + L-Tyrosine <=> 3-(4-Hydroxyphenyl)pyruvate + L-Glutamate | cytosol | 2.6.1.1, 2.6.1.5, 2.6.1.57, 2.6.1.9 | YP_001083168.1 or YP_001083734.1 or YP_001084498.1 or YP_001085022.1 or YP_001085528.1 or YP_001086361.1 | -
34HPPOR: 4 Hydroxyphenylpyruvateoxygen oxidoreductase | 3-(4-Hydroxyphenyl)pyruvate + O2 => CO2 + Homogentisate | cytosol | 1.13.11.27 | YP_001086409.1 | -